Reaction: GD1b (homo sapiens) (MNXM1103865) [side 1] = GD1b (homo sapiens) (MNXM1103865) [side 2]
Mass and charge balanced. Transport between compartments.
Compounds:
- GD1b (homo sapiens) (MNXM1103865; biggM:gd1b_hs), C67H111N4O39*, charge -2, SMILES [*]C(=O)N[C@@H](CO[C@@H]1O[C@H](CO)[C@@H](O[C@@H]2O[C@H](CO)[C@H](O[C@@H]3O[C@H](CO)[C@H](O)[C@H](O[C@@H]4O[C@H](CO)[C@H](O)[C@H](O)[C@H]4O)[C@H]3NC(C)=O)[C@H](O[C@]3(C(=O)[O-])C[C@H](O)[C@@H](NC(C)=O)[C@H]([C@H](O)[C@@H](CO)O[C@]4(C(=O)[O-])C[C@H](O)[C@@H](NC(C)=O)[C@H]([C@H](O)[C@H](O)CO)O4)O3)[C@H]2O)[C@H](O)[C@H]1O)[C@H](O)/C=C/CCCCCCCCCCCCC

The same reaction in each source database:
- BiGG: GD1b (homo sapiens) [model boundary] = GD1b (homo sapiens) [extracellular]
- BiGG: GD1b (homo sapiens) [lysosome] = GD1b (homo sapiens) [cytosol]

Names: Exchange of Gd1B; Transport of Gd1B

Source identifiers: BiGG EX_gd1b_hs_e, BiGG GD1Btl
MetaNetX MNXR156764
